MNXR180622: R_Bc23

Reaction: L-Phenylalanine_biomass = L-phenylalanine
Not balanced or not checked.
Compounds:
- L-Phenylalanine_biomass (MNXM527802; seedM:cpd29811)
- L-phenylalanine (MNXM741664; chebi:58095), C9H11NO2, charge 0, SMILES [NH3+][C@@H](CC1=CC=CC=C1)C(=O)[O-]

The same reaction in each source database:
- ModelSEED rxn34290 (R_Bc23): L-Phenylalanine = L-Phenylalanine_biomass
